Valine, leucine and isoleucine biosynthesis (""""leucine) in Arabidopsis thaliana
Subsystem of OptFlux repository model AraGEM, a genome-scale metabolic model of Arabidopsis thaliana. It holds 1 reaction.

- (2S)-2-Isopropyl-3-oxosuccinate => 4-Methyl-2-oxopentanoate + CO2_c in the cytosol. non enzymatic reaction (spontaneous), no gene assigned.